Relations of Homo sapiens MIR650 in Comparative Toxicogenomics Database, through Pathway Commons
Gene-to-gene relations here were derived automatically, often by joining two papers through a shared chemical. They need not mean that one gene acts on the other.

MIR650 has its expression controlled by TP73 [PMID 21245298].
MIR650 is affected by cadmium dichloride [PMID 20145152]; formaldehyde [PMID 21147603]; sirolimus.